RHEA:42612: a plastoquinone + NADPH + (n+1) H(+)(in) = a plastoquinol + NADP(+) + n H(+)(out) (part 1 of 5)

Left side:
- a plastoquinone: POLYMER:9562; formula C8H8O2(C5H8)n, charge (0)(0)n; polymer of CHEBI:17757
- NADPH [NADPH(4−)]: CHEBI:57783; formula C21H26N7O17P3, charge -4; SMILES NC(=O)C1=CN([C@@H]2O[C@H](COP(=O)([O-])OP(=O)([O-])OC[C@H]3O[C@@H](n4cnc5c(N)ncnc54)[C@H](OP(=O)([O-])[O-])[C@@H]3O)[C@@H](O)[C@H]2O)C=CC1
- n+1 x H(+) [hydron] (inside): CHEBI:15378; formula H, charge 1; SMILES [H+]
Right side:
- a plastoquinol: POLYMER:9561; formula C8H10O2(C5H8)n, charge (0)(0)n; polymer of CHEBI:62192
- NADP(+) [NADP(3−)]: CHEBI:58349; formula C21H25N7O17P3, charge -3; SMILES NC(=O)c1ccc[n+]([C@@H]2O[C@H](COP(=O)([O-])OP(=O)([O-])OC[C@H]3O[C@@H](n4cnc5c(N)ncnc54)[C@H](OP(=O)([O-])[O-])[C@@H]3O)[C@@H](O)[C@H]2O)c1
- n x H(+) [hydron] (outside): CHEBI:15378; formula H, charge 1; SMILES [H+]
Status: approved, transport across a membrane, chemically balanced.

Enzymes curated in Swiss-Prot (1703 proteins, 301 organisms):
- Pisum sativum (Garden pea) (Lathyrus oleraceus): ndhK, NAD(P)H-quinone oxidoreductase subunit K, chloroplastic (O98679; experimental; PMID:10202810, PMID:9448329); ndhF, NAD(P)H-quinone oxidoreductase subunit 5, chloroplastic (Q32905)
- Acanthospermum australe (Paraguayan starburr) (Melampodium australe): ndhI, NAD(P)H-quinone oxidoreductase subunit I, chloroplastic (Q8HVW3; by sequence model)
- Acaryochloris marina (strain MBIC 11017): ndhK2, NAD(P)H-quinone oxidoreductase subunit K 2 (A8ZK18; by sequence model); ndhB, NAD(P)H-quinone oxidoreductase subunit 2 (B0BYP3; by sequence model); ndhH, NAD(P)H-quinone oxidoreductase subunit H (B0BZ27; by sequence model); ndhO, NAD(P)H-quinone oxidoreductase subunit O (B0BZU2; by sequence model); ndhA, NAD(P)H-quinone oxidoreductase subunit 1 (B0BZW2; by sequence model); ndhI, NAD(P)H-quinone oxidoreductase subunit I (B0BZW3; by sequence model); ndhD, NAD(P)H-quinone oxidoreductase chain 4 (B0C4B4; by sequence model); ndhC, NAD(P)H-quinone oxidoreductase subunit 3 (B0C6C4; by sequence model); ndhJ, NAD(P)H-quinone oxidoreductase subunit J (B0C6C5; by sequence model); ndhL, NAD(P)H-quinone oxidoreductase subunit L (B0C6G0; by sequence model); ndhK1, NAD(P)H-quinone oxidoreductase subunit K 1 (B0C6I1; by sequence model); ndhM, NAD(P)H-quinone oxidoreductase subunit M (B0C8S5; by sequence model); ndhN, NAD(P)H-quinone oxidoreductase subunit N (B0CA85; by sequence model)
- Acmella radicans (Creeping spotflower): ndhI, NAD(P)H-quinone oxidoreductase subunit I, chloroplastic (Q8HVW2; by sequence model)
- Acorus calamus (Sweet flag): ndhB1, NAD(P)H-quinone oxidoreductase subunit 2 A, chloroplastic (P0CC21; by sequence model); ndhB2, NAD(P)H-quinone oxidoreductase subunit 2 B, chloroplastic (P0CC22; by sequence model); ndhH, NAD(P)H-quinone oxidoreductase subunit H, chloroplastic (Q3V4X8; by sequence model); ndhA, NAD(P)H-quinone oxidoreductase subunit 1, chloroplastic (Q3V4X9; by sequence model); ndhI, NAD(P)H-quinone oxidoreductase subunit I, chloroplastic (Q3V4Y0; by sequence model); ndhG, NAD(P)H-quinone oxidoreductase subunit 6, chloroplastic (Q3V4Y1); ndhE, NAD(P)H-quinone oxidoreductase subunit 4L, chloroplastic (Q3V4Y2; by sequence model); ndhD, NAD(P)H-quinone oxidoreductase chain 4, chloroplastic (Q3V4Y4); ndhF, NAD(P)H-quinone oxidoreductase subunit 5, chloroplastic (Q3V4Y7); ndhC, NAD(P)H-quinone oxidoreductase subunit 3, chloroplastic (Q3V529; by sequence model); ndhK, NAD(P)H-quinone oxidoreductase subunit K, chloroplastic (Q3V530; by sequence model); ndhJ, NAD(P)H-quinone oxidoreductase subunit J, chloroplastic (Q3V531; by sequence model)
- Acorus calamus var. americanus (American sweet flag) (Acorus americanus): ndhJ, NAD(P)H-quinone oxidoreductase subunit J, chloroplastic (A9LYA4; by sequence model); ndhK, NAD(P)H-quinone oxidoreductase subunit K, chloroplastic (A9LYA5; by sequence model); ndhC, NAD(P)H-quinone oxidoreductase subunit 3, chloroplastic (A9LYA6; by sequence model); ndhF, NAD(P)H-quinone oxidoreductase subunit 5, chloroplastic (A9LYE7); ndhD, NAD(P)H-quinone oxidoreductase chain 4, chloroplastic (A9LYF0; by sequence model); ndhE, NAD(P)H-quinone oxidoreductase subunit 4L, chloroplastic (A9LYF2; by sequence model); ndhG, NAD(P)H-quinone oxidoreductase subunit 6, chloroplastic (A9LYF3); ndhH, NAD(P)H-quinone oxidoreductase subunit H, chloroplastic (A9LYF6; by sequence model); ndhB1, NAD(P)H-quinone oxidoreductase subunit 2 A, chloroplastic (P0CC20; by sequence model); ndhB2, NAD(P)H-quinone oxidoreductase subunit 2 B, chloroplastic (P0CC30; by sequence model)
- Adenocaulon himalaicum (Trailplant): ndhF, NAD(P)H-quinone oxidoreductase subunit 5, chloroplastic (P51095)
- Adiantum capillus-veneris (Maidenhair fern): ndhH, NAD(P)H-quinone oxidoreductase subunit H, chloroplastic (Q85FG9; by sequence model); ndhA, NAD(P)H-quinone oxidoreductase subunit 1, chloroplastic (Q85FH0; by sequence model); ndhI, NAD(P)H-quinone oxidoreductase subunit I, chloroplastic (Q85FH1; by sequence model); ndhG, NAD(P)H-quinone oxidoreductase subunit 6, chloroplastic (Q85FH2); ndhE, NAD(P)H-quinone oxidoreductase subunit 4L, chloroplastic (Q85FH3; by sequence model); ndhD, NAD(P)H-quinone oxidoreductase chain 4, chloroplastic (Q85FH5; by sequence model); ndhF, NAD(P)H-quinone oxidoreductase subunit 5, chloroplastic (Q85FH9); ndhC, NAD(P)H-quinone oxidoreductase subunit 3, chloroplastic (Q85FL5; by sequence model); ndhK, NAD(P)H-quinone oxidoreductase subunit K, chloroplastic (Q85FL6; by sequence model); ndhJ, NAD(P)H-quinone oxidoreductase subunit J, chloroplastic (Q85FL7; by sequence model); ndhB, NAD(P)H-quinone oxidoreductase subunit 2, chloroplastic (Q85FP1; by sequence model)
- Aethionema cordifolium (Lebanon stonecress): ndhJ, NAD(P)H-quinone oxidoreductase subunit J, chloroplastic (A4QJB8; by sequence model); ndhK, NAD(P)H-quinone oxidoreductase subunit K, chloroplastic (A4QJB9; by sequence model); ndhC, NAD(P)H-quinone oxidoreductase subunit 3, chloroplastic (A4QJC0; by sequence model); ndhF, NAD(P)H-quinone oxidoreductase subunit 5, chloroplastic (A4QJG3); ndhD, NAD(P)H-quinone oxidoreductase chain 4, chloroplastic (A4QJG6; by sequence model); ndhE, NAD(P)H-quinone oxidoreductase subunit 4L, chloroplastic (A4QJG8; by sequence model); ndhG, NAD(P)H-quinone oxidoreductase subunit 6, chloroplastic (A4QJG9); ndhI, NAD(P)H-quinone oxidoreductase subunit I, chloroplastic (A4QJH0; by sequence model); ndhA, NAD(P)H-quinone oxidoreductase subunit 1, chloroplastic (A4QJH1; by sequence model); ndhH, NAD(P)H-quinone oxidoreductase subunit H, chloroplastic (A4QJH2; by sequence model)
- Aethionema grandiflorum (Persian stone-cress): ndhJ, NAD(P)H-quinone oxidoreductase subunit J, chloroplastic (A4QJK2; by sequence model); ndhK, NAD(P)H-quinone oxidoreductase subunit K, chloroplastic (A4QJK3; by sequence model); ndhC, NAD(P)H-quinone oxidoreductase subunit 3, chloroplastic (A4QJK4; by sequence model); ndhF, NAD(P)H-quinone oxidoreductase subunit 5, chloroplastic (A4QJP7); ndhD, NAD(P)H-quinone oxidoreductase chain 4, chloroplastic (A4QJQ0; by sequence model); ndhE, NAD(P)H-quinone oxidoreductase subunit 4L, chloroplastic (A4QJQ2; by sequence model); ndhG, NAD(P)H-quinone oxidoreductase subunit 6, chloroplastic (A4QJQ3); ndhI, NAD(P)H-quinone oxidoreductase subunit I, chloroplastic (A4QJQ4; by sequence model); ndhA, NAD(P)H-quinone oxidoreductase subunit 1, chloroplastic (A4QJQ5; by sequence model); ndhH, NAD(P)H-quinone oxidoreductase subunit H, chloroplastic (A4QJQ6; by sequence model)
- Agrostis stolonifera (Creeping bentgrass): ndhJ, NAD(P)H-quinone oxidoreductase subunit J, chloroplastic (A1EA11; by sequence model); ndhK, NAD(P)H-quinone oxidoreductase subunit K, chloroplastic (A1EA12; by sequence model); ndhC, NAD(P)H-quinone oxidoreductase subunit 3, chloroplastic (A1EA13; by sequence model); ndhF, NAD(P)H-quinone oxidoreductase subunit 5, chloroplastic (A1EA56); ndhD, NAD(P)H-quinone oxidoreductase chain 4, chloroplastic (A1EA59; by sequence model); ndhE, NAD(P)H-quinone oxidoreductase subunit 4L, chloroplastic (A1EA61; by sequence model); ndhG, NAD(P)H-quinone oxidoreductase subunit 6, chloroplastic (A1EA62); ndhI, NAD(P)H-quinone oxidoreductase subunit I, chloroplastic (A1EA63; by sequence model); ndhA, NAD(P)H-quinone oxidoreductase subunit 1, chloroplastic (A1EA64; by sequence model); ndhH-A, NAD(P)H-quinone oxidoreductase subunit H, chloroplastic (A1EA65; by sequence model); ndhB1, NAD(P)H-quinone oxidoreductase subunit 2 A, chloroplastic (P0CC23; by sequence model); ndhB2, NAD(P)H-quinone oxidoreductase subunit 2 B, chloroplastic (P0CC24; by sequence model)
- Allium textile (Textile onion) (Allium reticulatum): ndhB, NAD(P)H-quinone oxidoreductase subunit 2, chloroplastic (Q67ID0; by sequence model)
- Amborella trichopoda: ndhB1, NAD(P)H-quinone oxidoreductase subunit 2 A, chloroplastic (P0CC25; by sequence model); ndhB2, NAD(P)H-quinone oxidoreductase subunit 2 B, chloroplastic (P0CC26; by sequence model); ndhD, NAD(P)H-quinone oxidoreductase chain 4, chloroplastic (Q70XV2; by sequence model); ndhH, NAD(P)H-quinone oxidoreductase subunit H, chloroplastic (Q70XV8; by sequence model); ndhA, NAD(P)H-quinone oxidoreductase subunit 1, chloroplastic (Q70XV9; by sequence model); ndhI, NAD(P)H-quinone oxidoreductase subunit I, chloroplastic (Q70XW0; by sequence model); ndhG, NAD(P)H-quinone oxidoreductase subunit 6, chloroplastic (Q70XW1); ndhE, NAD(P)H-quinone oxidoreductase subunit 4L, chloroplastic (Q70XW2; by sequence model); ndhF, NAD(P)H-quinone oxidoreductase subunit 5, chloroplastic (Q70XW6); ndhC, NAD(P)H-quinone oxidoreductase subunit 3, chloroplastic (Q70XZ8; by sequence model); ndhK, NAD(P)H-quinone oxidoreductase subunit K, chloroplastic (Q70XZ9; by sequence model); ndhJ, NAD(P)H-quinone oxidoreductase subunit J, chloroplastic (Q70Y00; by sequence model)
- Ambrosia trifida (Giant ragweed): ndhF, NAD(P)H-quinone oxidoreductase subunit 5, chloroplastic (Q31849); ndhI, NAD(P)H-quinone oxidoreductase subunit I, chloroplastic (Q8HVV8; by sequence model)
- Ananas comosus (Pineapple) (Ananas ananas): ndhB, NAD(P)H-quinone oxidoreductase subunit 2, chloroplastic (Q67IL7; by sequence model)
- Angiopteris evecta (Mule's foot fern) (Polypodium evectum): ndhJ, NAD(P)H-quinone oxidoreductase subunit J, chloroplastic (A2T336; by sequence model); ndhK, NAD(P)H-quinone oxidoreductase subunit K, chloroplastic (A2T337; by sequence model); ndhC, NAD(P)H-quinone oxidoreductase subunit 3, chloroplastic (A2T338; by sequence model); ndhF, NAD(P)H-quinone oxidoreductase subunit 5, chloroplastic (A2T379); ndhD, NAD(P)H-quinone oxidoreductase chain 4, chloroplastic (A2T383; by sequence model); ndhE, NAD(P)H-quinone oxidoreductase subunit 4L, chloroplastic (A2T385; by sequence model); ndhG, NAD(P)H-quinone oxidoreductase subunit 6, chloroplastic (A2T386); ndhI, NAD(P)H-quinone oxidoreductase subunit I, chloroplastic (A2T387; by sequence model); ndhA, NAD(P)H-quinone oxidoreductase subunit 1, chloroplastic (A2T388; by sequence model); ndhH, NAD(P)H-quinone oxidoreductase subunit H, chloroplastic (A2T389; by sequence model); ndhB1, NAD(P)H-quinone oxidoreductase subunit 2 A, chloroplastic (P0CC27; by sequence model); ndhB2, NAD(P)H-quinone oxidoreductase subunit 2 B, chloroplastic (P0CC28; by sequence model)
- Anthoceros angustus (Hornwort) (Anthoceros formosae): ndhB1, NAD(P)H-quinone oxidoreductase subunit 2 A, chloroplastic (P0CC29; by sequence model); ndhB2, NAD(P)H-quinone oxidoreductase subunit 2 B, chloroplastic (P0CC31; by sequence model); ndhK, NAD(P)H-quinone oxidoreductase subunit K, chloroplastic (Q31791; by sequence model); ndhC, NAD(P)H-quinone oxidoreductase subunit 3, chloroplastic (Q31792; by sequence model); ndhF, NAD(P)H-quinone oxidoreductase subunit 5, chloroplastic (Q859V1); ndhI, NAD(P)H-quinone oxidoreductase subunit I, chloroplastic (Q85A84; by sequence model); ndhE, NAD(P)H-quinone oxidoreductase subunit 4L, chloroplastic (Q85AQ3; by sequence model); ndhJ, NAD(P)H-quinone oxidoreductase subunit J, chloroplastic (Q85BB2; by sequence model); ndhD, NAD(P)H-quinone oxidoreductase chain 4, chloroplastic (Q85BG0); ndhA, NAD(P)H-quinone oxidoreductase subunit 1, chloroplastic (Q85BI5; by sequence model); ndhG, NAD(P)H-quinone oxidoreductase subunit 6, chloroplastic (Q85CT7); ndhH, NAD(P)H-quinone oxidoreductase subunit H, chloroplastic (Q85UU0; by sequence model)
- Aphanactis jamesoniana: ndhI, NAD(P)H-quinone oxidoreductase subunit I, chloroplastic (Q8HVV7; by sequence model)
- Arabidopsis thaliana (Mouse-ear cress): ndhB1, NAD(P)H-quinone oxidoreductase subunit 2 A, chloroplastic (P0CC32; by sequence model); ndhB2, NAD(P)H-quinone oxidoreductase subunit 2 B, chloroplastic (P0CC33; by sequence model); ndhD, NAD(P)H-quinone oxidoreductase chain 4, chloroplastic (P26288); ndhE, NAD(P)H-quinone oxidoreductase subunit 4L, chloroplastic (P26289; by sequence model); ndhC, NAD(P)H-quinone oxidoreductase subunit 3, chloroplastic (P56751; by sequence model); ndhF, NAD(P)H-quinone oxidoreductase subunit 5, chloroplastic (P56752); ndhH, NAD(P)H-quinone oxidoreductase subunit H, chloroplastic (P56753; by sequence model); ndhJ, NAD(P)H-quinone oxidoreductase subunit J, chloroplastic (P56754; by sequence model); ndhI, NAD(P)H-quinone oxidoreductase subunit I, chloroplastic (P56755; by sequence model); ndhK, NAD(P)H-quinone oxidoreductase subunit K, chloroplastic (P56756; by sequence model); ndhM, NAD(P)H-quinone oxidoreductase subunit M, chloroplastic (Q2V2S7; curator inference); ndhA, NAD(P)H-quinone oxidoreductase subunit 1, chloroplastic (Q37165; by sequence model); ndhU, NAD(P)H-quinone oxidoreductase subunit U, chloroplastic (Q84VQ4; curator inference); ndhG, NAD(P)H-quinone oxidoreductase subunit 6, chloroplastic (Q95695); ndhL, NAD(P)H-quinone oxidoreductase subunit L, chloroplastic (Q9CAC5; curator inference); ndhN, NAD(P)H-quinone oxidoreductase subunit N, chloroplastic (Q9LVM2; curator inference); ndhO, NAD(P)H-quinone oxidoreductase subunit O, chloroplastic (Q9S829; curator inference); ndhT, NAD(P)H-quinone oxidoreductase subunit T, chloroplastic (Q9SMS0; curator inference); ndhS, NAD(P)H-quinone oxidoreductase subunit S, chloroplastic (Q9T0A4; curator inference)
- Arabis hirsuta (Hairy rock-cress) (Turritis hirsuta): ndhJ, NAD(P)H-quinone oxidoreductase subunit J, chloroplastic (A4QK21; by sequence model); ndhK, NAD(P)H-quinone oxidoreductase subunit K, chloroplastic (A4QK22; by sequence model); ndhC, NAD(P)H-quinone oxidoreductase subunit 3, chloroplastic (A4QK23; by sequence model); ndhF, NAD(P)H-quinone oxidoreductase subunit 5, chloroplastic (A4QK67); ndhD, NAD(P)H-quinone oxidoreductase chain 4, chloroplastic (A4QK70; by sequence model); ndhE, NAD(P)H-quinone oxidoreductase subunit 4L, chloroplastic (A4QK72; by sequence model); ndhG, NAD(P)H-quinone oxidoreductase subunit 6, chloroplastic (A4QK73); ndhI, NAD(P)H-quinone oxidoreductase subunit I, chloroplastic (A4QK74; by sequence model); ndhA, NAD(P)H-quinone oxidoreductase subunit 1, chloroplastic (A4QK75; by sequence model); ndhH, NAD(P)H-quinone oxidoreductase subunit H, chloroplastic (A4QK76; by sequence model)
- Arnica dealbata (Mock leopardbane) (Whitneya dealbata): ndhI, NAD(P)H-quinone oxidoreductase subunit I, chloroplastic (Q8HVJ2; by sequence model)
- Arnica mollis (Hairy arnica): ndhI, NAD(P)H-quinone oxidoreductase subunit I, chloroplastic (Q8HVV6; by sequence model)
- Asparagus officinalis (Garden asparagus): ndhB, NAD(P)H-quinone oxidoreductase subunit 2, chloroplastic (Q67IC4; by sequence model)
- Athroisma gracile (Sphaeranthus gracilis): ndhF, NAD(P)H-quinone oxidoreductase subunit 5, chloroplastic (P51098)
- Athroisma gracile subsp. psyllioides (Athroisma psyllioides): ndhI, NAD(P)H-quinone oxidoreductase subunit I, chloroplastic (Q8HVV5; by sequence model)
- Atractylodes lancea (Atractylodes japonica): ndhF, NAD(P)H-quinone oxidoreductase subunit 5, chloroplastic (P51099)
- Atropa belladonna (Belladonna) (Deadly nightshade): ndhB1, NAD(P)H-quinone oxidoreductase subunit 2 A, chloroplastic (P0CC34; by sequence model); ndhB2, NAD(P)H-quinone oxidoreductase subunit 2 B, chloroplastic (P0CC35; by sequence model); ndhI, NAD(P)H-quinone oxidoreductase subunit I, chloroplastic (Q7FNR7; by sequence model); ndhE, NAD(P)H-quinone oxidoreductase subunit 4L, chloroplastic (Q7FNR8; by sequence model); ndhJ, NAD(P)H-quinone oxidoreductase subunit J, chloroplastic (Q7FNS9; by sequence model); ndhH, NAD(P)H-quinone oxidoreductase subunit H, chloroplastic (Q8S8U4; by sequence model); ndhA, NAD(P)H-quinone oxidoreductase subunit 1, chloroplastic (Q8S8U5; by sequence model); ndhG, NAD(P)H-quinone oxidoreductase subunit 6, chloroplastic (Q8S8U6); ndhD, NAD(P)H-quinone oxidoreductase chain 4, chloroplastic (Q8S8U7; by sequence model); ndhF, NAD(P)H-quinone oxidoreductase subunit 5, chloroplastic (Q8S8V0); ndhC, NAD(P)H-quinone oxidoreductase subunit 3, chloroplastic (Q8S8X0; by sequence model); ndhK, NAD(P)H-quinone oxidoreductase subunit K, chloroplastic (Q8S8X1; by sequence model)
- Avena fatua (Wild oats): ndhF, NAD(P)H-quinone oxidoreductase subunit 5, chloroplastic (P92230)
- Bahiopsis tomentosa (Tecote): ndhI, NAD(P)H-quinone oxidoreductase subunit I, chloroplastic (Q8HVJ5; by sequence model)
- Barbarea verna (Land cress) (Erysimum vernum): ndhJ, NAD(P)H-quinone oxidoreductase subunit J, chloroplastic (A4QKA8; by sequence model); ndhK, NAD(P)H-quinone oxidoreductase subunit K, chloroplastic (A4QKA9; by sequence model); ndhC, NAD(P)H-quinone oxidoreductase subunit 3, chloroplastic (A4QKB0; by sequence model); ndhF, NAD(P)H-quinone oxidoreductase subunit 5, chloroplastic (A4QKF4); ndhD, NAD(P)H-quinone oxidoreductase chain 4, chloroplastic (A4QKF7; by sequence model); ndhE, NAD(P)H-quinone oxidoreductase subunit 4L, chloroplastic (A4QKF9; by sequence model); ndhG, NAD(P)H-quinone oxidoreductase subunit 6, chloroplastic (A4QKG0); ndhI, NAD(P)H-quinone oxidoreductase subunit I, chloroplastic (A4QKG1; by sequence model); ndhA, NAD(P)H-quinone oxidoreductase subunit 1, chloroplastic (A4QKG2; by sequence model); ndhH, NAD(P)H-quinone oxidoreductase subunit H, chloroplastic (A4QKG3; by sequence model)
- Bebbia juncea (Sweetbush) (Carphephorus junceus): ndhI, NAD(P)H-quinone oxidoreductase subunit I, chloroplastic (Q8HVV3; by sequence model)
- Blepharispermum zanguebaricum: ndhI, NAD(P)H-quinone oxidoreductase subunit I, chloroplastic (Q8HVV2; by sequence model)
- Brachypodium distachyon (Purple false brome) (Trachynia distachya): ndhJ, NAD(P)H-quinone oxidoreductase subunit J, chloroplastic (B3TN54; by sequence model); ndhK, NAD(P)H-quinone oxidoreductase subunit K, chloroplastic (B3TN55; by sequence model); ndhC, NAD(P)H-quinone oxidoreductase subunit 3, chloroplastic (B3TN56; by sequence model); ndhF, NAD(P)H-quinone oxidoreductase subunit 5, chloroplastic (B3TN96); ndhE, NAD(P)H-quinone oxidoreductase subunit 4L, chloroplastic (B3TNA1; by sequence model); ndhG, NAD(P)H-quinone oxidoreductase subunit 6, chloroplastic (B3TNA2); ndhH, NAD(P)H-quinone oxidoreductase subunit H, chloroplastic (B3TNA5; by sequence model)
- Brachypodium pinnatum (Tor grass) (Bromus pinnatus): ndhF, NAD(P)H-quinone oxidoreductase subunit 5, chloroplastic (P92248)
- Brachypodium sylvaticum (False brome): ndhF, NAD(P)H-quinone oxidoreductase subunit 5, chloroplastic (P92251)
- Brassica napus (Rape): ndhB, NAD(P)H-quinone oxidoreductase subunit 2, chloroplastic (Q9XQ96; by sequence model)
- Buxus microphylla (Littleleaf boxwood) (Japanese boxwood): ndhJ, NAD(P)H-quinone oxidoreductase subunit J, chloroplastic (A6MM39; by sequence model); ndhK, NAD(P)H-quinone oxidoreductase subunit K, chloroplastic (A6MM40; by sequence model); ndhC, NAD(P)H-quinone oxidoreductase subunit 3, chloroplastic (A6MM41; by sequence model); ndhF, NAD(P)H-quinone oxidoreductase subunit 5, chloroplastic (A6MM84); ndhD, NAD(P)H-quinone oxidoreductase chain 4, chloroplastic (A6MM87; by sequence model); ndhE, NAD(P)H-quinone oxidoreductase subunit 4L, chloroplastic (A6MM89; by sequence model); ndhG, NAD(P)H-quinone oxidoreductase subunit 6, chloroplastic (A6MM90); ndhI, NAD(P)H-quinone oxidoreductase subunit I, chloroplastic (A6MM91; by sequence model); ndhH, NAD(P)H-quinone oxidoreductase subunit H, chloroplastic (A6MM93; by sequence model); ndhB1, NAD(P)H-quinone oxidoreductase subunit 2 A, chloroplastic (P0CC36; by sequence model); ndhB2, NAD(P)H-quinone oxidoreductase subunit 2 B, chloroplastic (P0CC37; by sequence model)
- Calea megacephala: ndhI, NAD(P)H-quinone oxidoreductase subunit I, chloroplastic (Q8HVV1; by sequence model)
- Calycanthus floridus var. glaucus (Eastern sweetshrub) (Calycanthus fertilis var. ferax): ndhB1, NAD(P)H-quinone oxidoreductase subunit 2 A, chloroplastic (P0CC38; by sequence model); ndhB2, NAD(P)H-quinone oxidoreductase subunit 2 B, chloroplastic (P0CC39; by sequence model); ndhH, NAD(P)H-quinone oxidoreductase subunit H, chloroplastic (Q7YJS8; by sequence model); ndhA, NAD(P)H-quinone oxidoreductase subunit 1, chloroplastic (Q7YJS9; by sequence model); ndhI, NAD(P)H-quinone oxidoreductase subunit I, chloroplastic (Q7YJT0; by sequence model); ndhG, NAD(P)H-quinone oxidoreductase subunit 6, chloroplastic (Q7YJT1); ndhE, NAD(P)H-quinone oxidoreductase subunit 4L, chloroplastic (Q7YJT2; by sequence model); ndhD, NAD(P)H-quinone oxidoreductase chain 4, chloroplastic (Q7YJT3; by sequence model); ndhF, NAD(P)H-quinone oxidoreductase subunit 5, chloroplastic (Q7YJT6); ndhC, NAD(P)H-quinone oxidoreductase subunit 3, chloroplastic (Q7YJW7; by sequence model); ndhK, NAD(P)H-quinone oxidoreductase subunit K, chloroplastic (Q7YJW8; by sequence model); ndhJ, NAD(P)H-quinone oxidoreductase subunit J, chloroplastic (Q7YJW9; by sequence model)
- Calyptocarpus vialis (Creeping Cinderella weed) (Synedrella vialis): ndhI, NAD(P)H-quinone oxidoreductase subunit I, chloroplastic (Q8HVV0; by sequence model)
- Capsella bursa-pastoris (Shepherd's purse) (Thlaspi bursa-pastoris): ndhJ, NAD(P)H-quinone oxidoreductase subunit J, chloroplastic (A4QKJ5; by sequence model); ndhK, NAD(P)H-quinone oxidoreductase subunit K, chloroplastic (A4QKJ6; by sequence model); ndhC, NAD(P)H-quinone oxidoreductase subunit 3, chloroplastic (A4QKJ7; by sequence model); ndhF, NAD(P)H-quinone oxidoreductase subunit 5, chloroplastic (A4QKP2); ndhD, NAD(P)H-quinone oxidoreductase chain 4, chloroplastic (A4QKP5; by sequence model); ndhE, NAD(P)H-quinone oxidoreductase subunit 4L, chloroplastic (A4QKP7; by sequence model); ndhG, NAD(P)H-quinone oxidoreductase subunit 6, chloroplastic (A4QKP8); ndhI, NAD(P)H-quinone oxidoreductase subunit I, chloroplastic (A4QKP9; by sequence model); ndhA, NAD(P)H-quinone oxidoreductase subunit 1, chloroplastic (A4QKQ0; by sequence model); ndhH, NAD(P)H-quinone oxidoreductase subunit H, chloroplastic (A4QKQ1; by sequence model)
- Capsicum baccatum (Peruvian pepper): ndhF, NAD(P)H-quinone oxidoreductase subunit 5, chloroplastic (Q31952)
- Carica papaya (Papaya): ndhJ, NAD(P)H-quinone oxidoreductase subunit J, chloroplastic (B1A938; by sequence model); ndhK, NAD(P)H-quinone oxidoreductase subunit K, chloroplastic (B1A939; by sequence model); ndhC, NAD(P)H-quinone oxidoreductase subunit 3, chloroplastic (B1A940; by sequence model); ndhF, NAD(P)H-quinone oxidoreductase subunit 5, chloroplastic (B1A981); ndhD, NAD(P)H-quinone oxidoreductase chain 4, chloroplastic (B1A984; by sequence model); ndhE, NAD(P)H-quinone oxidoreductase subunit 4L, chloroplastic (B1A986; by sequence model); ndhG, NAD(P)H-quinone oxidoreductase subunit 6, chloroplastic (B1A987); ndhH, NAD(P)H-quinone oxidoreductase subunit H, chloroplastic (B1A990; by sequence model); ndhB1, NAD(P)H-quinone oxidoreductase subunit 2 A, chloroplastic (P0CC40; by sequence model); ndhB2, NAD(P)H-quinone oxidoreductase subunit 2 B, chloroplastic (P0CC41; by sequence model)
- Carpenteria californica (Tree anemone): ndhF, NAD(P)H-quinone oxidoreductase subunit 5, chloroplastic (Q9TL56)
- Carthamus tinctorius (Safflower): ndhF, NAD(P)H-quinone oxidoreductase subunit 5, chloroplastic (Q32091)
- Ceratophyllum demersum (Rigid hornwort) (Coontail): ndhJ, NAD(P)H-quinone oxidoreductase subunit J, chloroplastic (A8SEA6; by sequence model); ndhK, NAD(P)H-quinone oxidoreductase subunit K, chloroplastic (A8SEA7; by sequence model); ndhC, NAD(P)H-quinone oxidoreductase subunit 3, chloroplastic (A8SEA8; by sequence model); ndhF, NAD(P)H-quinone oxidoreductase subunit 5, chloroplastic (A8SEF0); ndhD, NAD(P)H-quinone oxidoreductase chain 4, chloroplastic (A8SEF4; by sequence model); ndhE, NAD(P)H-quinone oxidoreductase subunit 4L, chloroplastic (A8SEF7; by sequence model); ndhG, NAD(P)H-quinone oxidoreductase subunit 6, chloroplastic (A8SEF8); ndhH, NAD(P)H-quinone oxidoreductase subunit H, chloroplastic (A8SEG2; by sequence model); ndhB1, NAD(P)H-quinone oxidoreductase subunit 2 A, chloroplastic (P0CC42; by sequence model); ndhB2, NAD(P)H-quinone oxidoreductase subunit 2 B, chloroplastic (P0CC43; by sequence model)
- Chaenactis santolinoides (Santolina pincushion): ndhI, NAD(P)H-quinone oxidoreductase subunit I, chloroplastic (Q8HVU9; by sequence model)
- Chaetosphaeridium globosum (Charophycean green alga) (Herposteiron globosum): ndhH, NAD(P)H-quinone oxidoreductase subunit H, chloroplastic (Q8M9T5; by sequence model); ndhA, NAD(P)H-quinone oxidoreductase subunit 1, chloroplastic (Q8M9T6; by sequence model); ndhI, NAD(P)H-quinone oxidoreductase subunit I, chloroplastic (Q8M9T7; by sequence model); ndhG, NAD(P)H-quinone oxidoreductase subunit 6, chloroplastic (Q8M9T8); ndhE, NAD(P)H-quinone oxidoreductase subunit 4L, chloroplastic (Q8M9T9; by sequence model); ndhD, NAD(P)H-quinone oxidoreductase chain 4, chloroplastic (Q8M9U1; by sequence model); ndhF, NAD(P)H-quinone oxidoreductase subunit 5, chloroplastic (Q8M9U5); ndhC, NAD(P)H-quinone oxidoreductase subunit 3, chloroplastic (Q8M9X8; by sequence model); ndhK, NAD(P)H-quinone oxidoreductase subunit K, chloroplastic (Q8M9X9; by sequence model); ndhJ, NAD(P)H-quinone oxidoreductase subunit J, chloroplastic (Q8M9Y0; by sequence model); ndhB, NAD(P)H-quinone oxidoreductase subunit 2, chloroplastic (Q8MA16; by sequence model)
- Chaetymenia peduncularis (Daisy): ndhI, NAD(P)H-quinone oxidoreductase subunit I, chloroplastic (Q8HVU8; by sequence model)
- Chamaechaenactis scaposa (Fullstem): ndhI, NAD(P)H-quinone oxidoreductase subunit I, chloroplastic (Q8HVU7; by sequence model)
- Chara vulgaris (Common stonewort): ndhH, NAD(P)H-quinone oxidoreductase subunit H, chloroplastic (Q1ACE3; by sequence model); ndhA, NAD(P)H-quinone oxidoreductase subunit 1, chloroplastic (Q1ACE4; by sequence model); ndhI, NAD(P)H-quinone oxidoreductase subunit I, chloroplastic (Q1ACE5; by sequence model); ndhG, NAD(P)H-quinone oxidoreductase subunit 6, chloroplastic (Q1ACE6); ndhE, NAD(P)H-quinone oxidoreductase subunit 4L, chloroplastic (Q1ACE7; by sequence model); ndhD, NAD(P)H-quinone oxidoreductase chain 4, chloroplastic (Q1ACE9; by sequence model); ndhF, NAD(P)H-quinone oxidoreductase subunit 5, chloroplastic (Q1ACF3); ndhC, NAD(P)H-quinone oxidoreductase subunit 3, chloroplastic (Q1ACK4; by sequence model); ndhK, NAD(P)H-quinone oxidoreductase subunit K, chloroplastic (Q1ACK5; by sequence model); ndhB, NAD(P)H-quinone oxidoreductase subunit 2, chloroplastic (Q1ACP1; by sequence model)
- Chloranthus spicatus (Chulantree) (Nigrina spicata): ndhJ, NAD(P)H-quinone oxidoreductase subunit J, chloroplastic (A6MMC5; by sequence model); ndhK, NAD(P)H-quinone oxidoreductase subunit K, chloroplastic (A6MMC6; by sequence model); ndhC, NAD(P)H-quinone oxidoreductase subunit 3, chloroplastic (A6MMC7; by sequence model); ndhH, NAD(P)H-quinone oxidoreductase subunit H, chloroplastic (A6MMH1; by sequence model); ndhI, NAD(P)H-quinone oxidoreductase subunit I, chloroplastic (A6MMH3; by sequence model); ndhG, NAD(P)H-quinone oxidoreductase subunit 6, chloroplastic (A6MMH4); ndhE, NAD(P)H-quinone oxidoreductase subunit 4L, chloroplastic (A6MMH5; by sequence model); ndhD, NAD(P)H-quinone oxidoreductase chain 4, chloroplastic (A6MMH7; by sequence model); ndhF, NAD(P)H-quinone oxidoreductase subunit 5, chloroplastic (A6MMI0); ndhB1, NAD(P)H-quinone oxidoreductase subunit 2 A, chloroplastic (P0CC44; by sequence model); ndhB2, NAD(P)H-quinone oxidoreductase subunit 2 B, chloroplastic (P0CC45; by sequence model)
- Chlorokybus atmophyticus (Soil alga): ndhK, NAD(P)H-quinone oxidoreductase subunit K, chloroplastic (A2CI36; by sequence model); ndhC, NAD(P)H-quinone oxidoreductase subunit 3, chloroplastic (A2CI37; by sequence model); ndhE, NAD(P)H-quinone oxidoreductase subunit 4L, chloroplastic (Q19V55; by sequence model); ndhG, NAD(P)H-quinone oxidoreductase subunit 6, chloroplastic (Q19V56); ndhI, NAD(P)H-quinone oxidoreductase subunit I, chloroplastic (Q19V57; by sequence model); ndhA, NAD(P)H-quinone oxidoreductase subunit 1, chloroplastic (Q19V58; by sequence model); ndhH, NAD(P)H-quinone oxidoreductase subunit H, chloroplastic (Q19V59; by sequence model); ndhF, NAD(P)H-quinone oxidoreductase subunit 5, chloroplastic (Q19V60); ndhD, NAD(P)H-quinone oxidoreductase chain 4, chloroplastic (Q19V61; by sequence model); ndhB, NAD(P)H-quinone oxidoreductase subunit 2, chloroplastic (Q19V78; by sequence model); ndhJ, NAD(P)H-quinone oxidoreductase subunit J, chloroplastic (Q19V88; by sequence model)
- Chromolepis heterophylla: ndhI, NAD(P)H-quinone oxidoreductase subunit I, chloroplastic (Q8HVU6; by sequence model)
- Cicer arietinum (Chickpea) (Garbanzo): ndhC, NAD(P)H-quinone oxidoreductase subunit 3, chloroplastic (B5LML1; by sequence model); ndhJ, NAD(P)H-quinone oxidoreductase subunit J, chloroplastic (B5LML3; by sequence model); ndhH, NAD(P)H-quinone oxidoreductase subunit H, chloroplastic (B5LMS0; by sequence model); ndhG, NAD(P)H-quinone oxidoreductase subunit 6, chloroplastic (B5LMS3); ndhE, NAD(P)H-quinone oxidoreductase subunit 4L, chloroplastic (B5LMS4; by sequence model); ndhF, NAD(P)H-quinone oxidoreductase subunit 5, chloroplastic (B5LMS9)
- Cichorium intybus (Chicory): ndhF, NAD(P)H-quinone oxidoreductase subunit 5, chloroplastic (Q32007)
- Citrus sinensis (Sweet orange) (Citrus aurantium var. sinensis): ndhB1, NAD(P)H-quinone oxidoreductase subunit 2 A, chloroplastic (P0CC46; by sequence model); ndhB2, NAD(P)H-quinone oxidoreductase subunit 2 B, chloroplastic (P0CC47; by sequence model); ndhH, NAD(P)H-quinone oxidoreductase subunit H, chloroplastic (Q09MC0; by sequence model); ndhA, NAD(P)H-quinone oxidoreductase subunit 1, chloroplastic (Q09MC1; by sequence model); ndhI, NAD(P)H-quinone oxidoreductase subunit I, chloroplastic (Q09MC2; by sequence model); ndhG, NAD(P)H-quinone oxidoreductase subunit 6, chloroplastic (Q09MC3); ndhE, NAD(P)H-quinone oxidoreductase subunit 4L, chloroplastic (Q09MC4; by sequence model); ndhD, NAD(P)H-quinone oxidoreductase chain 4, chloroplastic (Q09MC6; by sequence model); ndhF, NAD(P)H-quinone oxidoreductase subunit 5, chloroplastic (Q09MC9); ndhC, NAD(P)H-quinone oxidoreductase subunit 3, chloroplastic (Q09MH3; by sequence model); ndhK, NAD(P)H-quinone oxidoreductase subunit K, chloroplastic (Q09MH4; by sequence model); ndhJ, NAD(P)H-quinone oxidoreductase subunit J, chloroplastic (Q09MH5; by sequence model)
- Clibadium alatum (Clibadium laxum): ndhI, NAD(P)H-quinone oxidoreductase subunit I, chloroplastic (Q8HVU5; by sequence model)
- Coelogyne cristata (Orchid) (Cymbidium speciosissimum): ndhB, NAD(P)H-quinone oxidoreductase subunit 2, chloroplastic (Q67IG8; by sequence model)
- Coffea arabica (Arabian coffee): ndhJ, NAD(P)H-quinone oxidoreductase subunit J, chloroplastic (A0A338; by sequence model); ndhK, NAD(P)H-quinone oxidoreductase subunit K, chloroplastic (A0A339; by sequence model); ndhC, NAD(P)H-quinone oxidoreductase subunit 3, chloroplastic (A0A340; by sequence model); ndhF, NAD(P)H-quinone oxidoreductase subunit 5, chloroplastic (A0A382); ndhD, NAD(P)H-quinone oxidoreductase chain 4, chloroplastic (A0A385; by sequence model); ndhE, NAD(P)H-quinone oxidoreductase subunit 4L, chloroplastic (A0A387; by sequence model); ndhG, NAD(P)H-quinone oxidoreductase subunit 6, chloroplastic (A0A388); ndhI, NAD(P)H-quinone oxidoreductase subunit I, chloroplastic (A0A389; by sequence model); ndhA, NAD(P)H-quinone oxidoreductase subunit 1, chloroplastic (A0A390; by sequence model); ndhH, NAD(P)H-quinone oxidoreductase subunit H, chloroplastic (A0A391; by sequence model); ndhB1, NAD(P)H-quinone oxidoreductase subunit 2 A, chloroplastic (P0CC48; by sequence model); ndhB2, NAD(P)H-quinone oxidoreductase subunit 2 B, chloroplastic (P0CC49; by sequence model)
